hsa-miR-514a-5p
Mus musculus, miRTarBase

Content: experimentally tested microRNA to target interactions; genes are those of the organism named

Weak evidence from HITS-CLIP聽, PMID 24038734 (1):
Reep5
